MNXR129515: orotate phosphoribosyltransferase

Reaction: orotidine 5'-phosphate (MNXM1103557) + phosphonoacetate (MNXM3034) = 5-Phospho-alpha-D-ribose 1-phosphonoacetate (MNXM166571) + orotate (MNXM235)
Not balanced or not checked.
Compounds:
- orotidine 5'-phosphate (MNXM1103557; chebi:57538), C10H10N2O11P, charge -3, SMILES O=C1C=C(C(=O)[O-])N([C@@H]2O[C@H](COP(=O)([O-])[O-])[C@@H](O)[C@H]2O)C(=O)N1
- phosphonoacetate (MNXM3034; chebi:57488), C2H3O5P, charge -2, SMILES O=C([O-])CP(=O)([O-])O
- 5-Phospho-alpha-D-ribose 1-phosphonoacetate (MNXM166571; sabiorkM:25090)
- orotate (MNXM235; chebi:30839), C5H3N2O4, charge -1, SMILES O=C1C=C(C(=O)[O-])NC(=O)N1
EC numbers: 2.4.2.10 (orotate phosphoribosyltransferase)

The same reaction in each source database:
- SABIO-RK 10206: Orotidine 5'-phosphate + Phosphonoacetate = Orotate + 5-Phospho-alpha-D-ribose 1-phosphonoacetate
